Class: transporter

Ligands:
Approved drug: rifampicin (inhibitor, inhibition, non-selective; pKi 4.3; human; PMID 12085361)
Approved drug: rifamycin SV (inhibitor, inhibition, non-selective; pKi 5.0; human; PMID 12085361)
naringin (inhibitor, inhibition, non-selective; human; PMID 17301733)
[3H]BSP (non-selective; human)
[3H]DPDPE (non-selective; human)
[3H]estrone-3-sulphate (non-selective; human)

Target: OATP1A2
Family: SLCO family of organic anion transporting polypeptides
Genes: human SLCO1A2